YWHAH
Organism: Homo sapiens

Complexes listed under this subunit:
- YWHAH x2, NEDD4L [PDB; PDB:7nmz]
- YWHAH x4 [PDB; PDB:2c63, PDB:2c74]